Pathway figure: The role of CpHK in the unique glycolytic pathway and major connections in Cryptosporidium parvum
Paper: A Unique Hexokinase in Cryptosporidium parvum, an Apicomplexan Pathogen Lacking the Krebs Cycle and Oxidative Phosphorylation. Yonglan Yu, et al. Protist. ;165(5):701-714. PMC4252602, F1

Caption: The role of CpHK in the unique glycolytic pathway and major connections in Cryptosporidium parvum. Abbreviations: ACC, acetyl-CoA carboxylase; AceCL, acetic acid-CoA ligase; ADH1, alcohol dehydrogenase 1; adhE, type E alcohol dehydrogenase (bifunctional); GDBE, glycogen debranching enzyme; GGH: Glucoside glucohydrolase; GP: glycogen phosphorylase; HK, hexokinase; LDH, lactate dehydrogenase; PGI, phosphoglucose isomerase; PGluM, phosphoglucose mutase; PMI: phosphomannose isomerase; PDC: pyruvate decarboxylase; PNO, pyruvate:NADP+ oxidoreductase; PPi-PFK: pyrophosphate-dependent phosphofructokinase.
